casq1b (ZFIN:ZDB-GENE-060929-1070)
GO-CAM causal activity model. Organism: Danio rerio.

Annotated activities:
- casq1b has calcium ion binding [direct assay: PMID 26585961]
Other statements:
- casq1b (located in Z disc) [direct assay: PMID 26585961]